DUMP biosynthesis in Salmonella dublin (strain CT_02021853)

Class: Pyrimidine metabolism

Sub-pathway: dUMP from dCTP (dUTP route)
Step 1 of 2: dCTP deaminase, gene dcd (SeD_A2462), UniProt B5FMU0, EC 3.5.4.13
  dCTP + H2O + H(+) = dUTP + NH4(+) [RHEA:22680]
  Function: Catalyzes the deamination of dCTP to dUTP.
  Evidence for the pathway: by sequence model
Step 2 of 2: Deoxyuridine 5'-triphosphate nucleotidohydrolase, gene dut (SeD_A4118), UniProt B5FM63, EC 3.6.1.23
  dUTP + H2O = dUMP + diphosphate + H(+) [RHEA:10248]
  Cofactors: Mg(2+)
  Function: This enzyme is involved in nucleotide metabolism: it produces dUMP, the immediate precursor of thymidine nucleotides and it decreases the intracellular concentration of dUTP so that uracil cannot be incorporated into DNA.
  Evidence for the pathway: by sequence model
